# doublesex- and mab-3-related transcription factor 1
KEGG ortholog K19488
Symbol: DMRT1

## Pathways
map04900 (map04900)

## Functional classification
KEGG Orthology (KO) > Brite Hierarchies > Protein families: genetic information processing > Transcription factors
Transcription factors > Eukaryotic type > Other transcription factors > DMRT

## Genes in model organisms
Homo sapiens (human): DMRT1
Mus musculus (house mouse): Dmrt1
Rattus norvegicus (rat): Dmrt1
Danio rerio (zebrafish): dmrt1

## Cross-references
GO: 0000987

## References
Bellefroid EJ et al. Expanding roles for the evolutionarily conserved Dmrt sex transcriptional regulators during embryogenesis. Cell Mol Life Sci 70:3829-45 (2013) PMID:23463235
Hong CS et al. The function of Dmrt genes in vertebrate development: it is not just about sex. Dev Biol 310:1-9 (2007) PMID:17720152
